quinate:pyrroloquinoline-quinone 3-oxidoreductase
KEGG reaction R01873
Also called: quinate:pyrroloquinoline-quinone 5-oxidoreductase

## Equation
Quinate + PQQ <=> PQQH2 + 3-Dehydroquinate

## Compounds
* PQQ (C00113, C14H6N2O8)
* Quinate (C00296, C7H12O6)
* 3-Dehydroquinate (C00944, C7H10O6)
* PQQH2 (C01359, C14H8N2O8)

## Substrate-product pairs
* Quinate / 3-Dehydroquinate (RC00154)

## Pathways
* Phenylalanine, tyrosine and tryptophan biosynthesis (map00400)
* Metabolic pathways (map01100)

## Enzymes
* 1.1.99.26 3-hydroxycyclohexanone dehydrogenase (EC 1.1.5.8)

## Orthologs
* quinate dehydrogenase (quinone) (quiA, K05358)

## Comment
* 3-Dehydroquinate was formerly called "5-Dehydroquinate" on old nomenclature system of numbering

## Cross-references
* RHEA: 23675
